Selinexor in acute myeloid leukemia: therapeutic applications and current challenges
Selinexor in acute myeloid leukemia: therapeutic applications and current challenges. Ziyu Qie, et al. Front Pharmacol. 2025;16(NA). PMC12129985, F6

AKT-FOXO3 signaling pathway

Candidate Homo sapiens genes, from OCR of the figure and alias matching: ANGPT1, ANGPT2, ANGPT4, AREG, BDNF, CSF1, EFNA1, EFNA2, EFNA3, EFNA4, EFNA5, EGF, EREG, FGF1, FGF10, FGF16, FGF17, FGF18, FGF19, FGF2, FGF20, FGF21, FGF22, FGF23, FGF3, FGF4, FGF5, FGF6, FGF7, FGF8, FGF9, FLT3LG, HGF, IGF1, IGF2, INS, KITLG, NGF, NTF3, NTF4, PDGFA, PDGFB, PDGFC, PDGFD, PGF, TGFA, VEGFA, VEGFB, VEGFC, VEGFD, PIK3CA, PIK3CB, PIK3CD, PIK3CG, PIK3R3, PIK3R4, PIK3R5, PIK3R6, PIK3R1, PIK3R2, AKT1, AKT2, AKT3, YWHAQ, FOXO3, PDK1, PDPK1, MAPKAP1, MTOR, RICTOR, MLST8
